tautomycin
Rattus norvegicus, Comparative Toxicogenomics Database, MeSH C053079

Tautomycin results in decreased activity of protein:
- Ppp1cc (PMID 15361069)

Tautomycin results in increased phosphorylation of protein:
- Rps6kb1 (PMID 15342961)

Interactions in context:
- tautomycin inhibits the reaction [Nafenopin results in increased expression of CYP4A1 mRNA] (PMID 18079279)
- tautomycin inhibits the reaction [[Quinpirole binds to and results in increased activity of DRD2 protein] which results in increased uptake of Dopamine] (PMID 10936494)
